# Rotigotine Drug Metabolism Action Pathway (SMP0143968, PW145636)

Organism: Homo sapiens
Category: Drug Action

## Compounds and other labels in the diagram
Rotigotine